Biosynthesis of vanchrobactin in Vibrio anguillarum RV22

Organism: Vibrio anguillarum RV22 (NCBI taxon 989499)
Biosynthetic class: NRPS, Type I
Locus: AM168450.2
Annotation: completeness unknown, quality questionable.

Compounds
- vanchrobactin: C16H23N5O7, 397.1597 Da; SMILES NC(=N)NCCC[C@@H](NC(=O)C1=CC=CC(O)=C1O)C(=O)N[C@@H](CO)C(O)=O; bioactivity: siderophore; database ids npatlas:NPA016075, pubchem:16658367

Assembly line
Modules named Unk have no recorded position, so they may be out of order or listed twice.
Module Unk01 on vabE (NRPS type1): adenylation selecting 2,3-dihydroxybenzoic acid [Structure-based inference; Sequence-based prediction]
Module Unk02 on vabF (NRPS type1): adenylation selecting arginine [Structure-based inference; Sequence-based prediction]
Module Unk03 on vabF (NRPS type1): adenylation selecting serine [Structure-based inference; Sequence-based prediction]

Genes, in cluster order
- dahP (CAJ45633.1): DAHP synthetase
- vabA (CAJ45634.1): 2,3-dihydroxybenzoate-2,3-dehydrogenase. predicted role: biosynthetic; domain order PKS_KR
- vabC (CAJ45635.1): isochorismate synthase. predicted role: biosynthetic; domains EntC
- vabE (CAJ45636.1): 2,3-dihydroxybenzoate-AMP ligase. predicted role: biosynthetic, additional; domain order AMP-binding
- vabB (CAJ45637.1): 2,3-dihydro-2,3-dihydroxybenzoate synthetase. predicted role: biosynthetic, additional; domain order PP-binding
- vabS (CAJ45638.1): putative siderophore exporter. predicted role: transport
- vabF (CAJ45639.1): vanchrobactin non ribosomal peptide synthetase. predicted role: biosynthetic; domain order Condensation_Starter - AMP-binding - PCP - TIGR01720 - Condensation_DCL - AMP-binding - PCP - Thioesterase
- mbtH (CAL44982.1): MbtH protein. predicted role: biosynthetic, additional
- vabH (CAJ45640.1): putative vanchrobactin esterase. predicted role: biosynthetic, additional
- fvtA (CAL44983.1): putative vanchrobactin receptor. predicted role: transport

References: PMID 17159203